# 2-O-α-mannosyl-D-glycerate PTS permease (mngR, UniProt P13669)

Organism: Escherichia coli K-12

## Function
Represses mngA and mngB. Regulates its own expression.

## Transport
2(α-D-Mannosyl)-D-glycerate [Periplasmic Space] + HPr - phosphorylated [Cytosol] => 2(α-D-Mannosyl-6-phosphate)-D-glycerate [Cytosol] + HPr [Cytosol]; enzyme in Inner Membrane
2(α-D-Mannosyl)-D-glycerate [Periplasmic Space] + HPr - phosphorylated [Cytosol] => 2-O-(6-Phospho-α-mannosyl)-D-glycerate [Cytosol] + HPr [Cytosol]; enzyme in Inner Membrane